A KEGG ortholog group

Name of this ortholog: O-antigen biosynthesis alpha-1,2-rhamnosyltransferase
KEGG ortholog K24655
Symbol: wbpX
EC: 2.4.1.-

Genes in model organisms:
* Pseudomonas aeruginosa PAO1: wbpX
